Organism: Homo sapiens
Modification: sumoylation

Substrates and sites (the sources may list a subunit or partner of the modifying enzyme):
AXIN1: Lys821 [HPRD; PMID 12223491]
CTBP1: Lys417 [HPRD; PMID 12679040, 12769861]
NCOA1: Lys732 [HPRD; PMID 12529333]; Lys774 [HPRD; PMID 12529333]
NR3C1: Lys277 [HPRD; PMID 12144530]; Lys293 [HPRD; PMID 12144530]; Lys703 [HPRD; PMID 12144530]
PML: Lys65 [SIGNOR; PMID 9756909]; Lys160 [SIGNOR; PMID 9756909]; Lys490 [SIGNOR; PMID 9756909]
SOX6: Lys366 [HPRD; PMID 16442531]; Lys379 [HPRD; PMID 16442531]
SP3: Lys52 [HPRD; PMID 12419227]; Lys483 [HPRD; PMID 12419227]
SREBF1: Lys123 [HPRD; PMID 12615929]; Lys418 [HPRD; PMID 12615929]
STAT1: Lys703 [HPRD; PMID 12855578]
TRIM24: Lys689 [HPRD; PMID 11313457]; Lys707 [HPRD; PMID 11313457]
ZBTB16: Lys242 [HPRD; PMID 14527952]

Enzyme: SUMO1
Protein name: Small ubiquitin-related modifier 1